EC 2.4.1.82, galactinol---sucrose galactosyltransferase (SABIO-RK enzyme)
Other names: alpha-D-galactosyl-(1->3)-1D-myo-inositol:sucrose 6-alpha-D-galactosyltransferase; 1-alpha-D-galactosyl-myo-inositol:sucrose 6-alpha-D-galactosyltransferase; alpha-D-galactosyl-(1->3)-myo-inositol:sucrose 6-alpha-D-galactosyltransferase; raffinose synthase; RafS
Class: Transferases > Glycosyltransferases > Hexosyltransferases

Reactions measured:
- Sucrose + 1-alpha-D-Galactosyl-myo-inositol <-> Raffinose + myo-Inositol
- Sucrose + Raffinose <-> Sucrose + Raffinose